Increase, the risk of acute respiratory failure leads to Increased Mortality
Key event relationship 2135, AOP-Wiki
Upstream event: Increase, the risk of acute respiratory failure
Downstream event: Increased Mortality

Part of:
- Binding of SARS-CoV-2 to ACE2 receptor leading to acute respiratory distress associated mortality (AOP 320)